Organism: Homo sapiens

Regulation collected from pathway and interaction resources:
Binding partners, no direction known: AHCY [HINT, HuRI, InnateDB, IntAct; PMID 25910212, 33961781, 25416956, 31515488, 32296183]; APPBP2 [HuRI, IntAct; PMID 25416956, 32296183]; [this gene product] [HuRI, IntAct; PMID 25416956, 32296183]

Intercellular roles and location: intracellular

Target: C1orf50
Identifier: Q9BV19
Protein name: Uncharacterized protein C1orf50